MNXR145491: malonyl-[acyl-carrier-protein] carboxy-lyase

Reaction: CO2 + Acetyl-[acyl-carrier protein] = carboxyacetyl-[acyl-carrier protein]
Not balanced or not checked.
Compounds:
- CO2 (MNXM13; chebi:16526), CO2, charge 0, SMILES O=C=O
- Acetyl-[acyl-carrier protein] (MNXM727673; keggC:C03939), C2H3OS*, charge 0, SMILES [*]SC(C)=O
- carboxyacetyl-[acyl-carrier protein] (MNXM731937; chebi:17330), C3H3O3S*, charge 0, SMILES [*]SC(=O)CC(=O)O
EC numbers: 4.1.1.124 (malonyl-[acp] decarboxylase); 4.1.1.87 (malonyl-[malonate decarboxylase] decarboxylase)

The same reaction in each source database:
- KEGG R09482 (malonyl-[acyl-carrier-protein] carboxy-lyase): Malonyl-[acyl-carrier protein] <=> Acetyl-[acyl-carrier protein] + CO2
